Rell2 (MGI:MGI:1918044)
Organism: Mus musculus
Type: Gene Ontology causal activity model

Annotated activities:
- Rell2 has collagen binding [direct assay: PMID 18757743]
- Rell2 acts causally upstream of or within positive regulation of cell-substrate adhesion [direct assay: PMID 18757743]
Other statements:
- Rell2 (located in basement membrane) [direct assay: PMID 18757743]
- Rell2 (located in extracellular matrix) [direct assay: PMID 18757743]